WIPI2: pathway-derived functional interactions
Reactome functional interaction network. Organism: Homo sapiens.

- WIPI2 acts on [catalysis] ATG3.
- WIPI2 is functionally linked, without direction, to [same complex, shared input] ATG12, ATG16L1, ATG5.